MNXR200196: reaction in the MetaNetX namespace

Reaction: 1-(sn-glycero-1-phospho)-3-phospho-1D-myo-inositol (MNXM1559962) + H2O (WATER) = 1-(sn-glycero-1-phospho)-1D-myo-inositol (MNXM1559963) + phosphate (MNXM9)
Mass and charge balanced.
EC numbers: 3.1.3.M14

The same reaction in each source database:
- MetaCyc RXN-23658: 1-(sn-glycero-1-phospho)-3-phospho-1D-myo-inositol + H2O => 1-(sn-glycero-1-phospho)-1D-myo-inositol + phosphate
